Lipoprotein biosynthesis (signal peptide cleavage) in Helicobacter pylori (strain P12)

Class: Protein modification

Member: Lipoprotein signal peptidase, gene lspA (HPP12_0078), UniProt B6JPH7, EC 3.4.23.36
  Release of signal peptides from bacterial membrane prolipoproteins. Hydrolyzes -Xaa-Yaa-Zaa-|-(S,diacylglyceryl)Cys-, in which Xaa is hydrophobic (preferably Leu), and Yaa (Ala or Ser) and Zaa (Gly or Ala) have small, neutral side chains.
  Location: Cell inner membrane; Multi-pass membrane protein
  Evidence for the pathway: by sequence model
